Organism: Bifidobacterium animalis subsp. lactis (strain AD011)

Member: D-alanine--D-alanine ligase, gene ddl (BLA_0236), UniProt B8DVN7, EC 6.3.2.4
  2 D-alanine + ATP = D-alanyl-D-alanine + ADP + phosphate + H(+) [RHEA:11224]
  Cofactors: Mg(2+), Mn(2+)
  Location: Cytoplasm
  Evidence for the pathway: by sequence model
Member: Phospho-N-acetylmuramoyl-pentapeptide-transferase, gene mraY (BLA_0779), UniProt B8DSU2, EC 2.7.8.13
  UDP-N-acetyl-alpha-D-muramoyl-L-alanyl-gamma-D-glutamyl-meso-2,6-diaminopimeloyl-D-alanyl-D-alanine + di-trans,octa-cis-undecaprenyl phosphate = di-trans,octa-cis-undecaprenyl diphospho-N-acetyl-alpha-D-muramoyl-L-alanyl-D-glutamyl-meso-2,6-diaminopimeloyl-D-alanyl-D-alanine + UMP [RHEA:28386]
  Cofactors: Mg(2+)
  Location: Cell membrane; Multi-pass membrane protein
  Function: Catalyzes the initial step of the lipid cycle reactions in the biosynthesis of the cell wall peptidoglycan: transfers peptidoglycan precursor phospho-MurNAc-pentapeptide from UDP-MurNAc-pentapeptide onto the lipid carrier undecaprenyl phosphate, yielding undecaprenyl-pyrophosphoryl-MurNAc-pentapeptide, known as lipid I.
  Evidence for the pathway: by sequence model
Member: Glutamate racemase, gene murI (BLA_0840), UniProt B8DT03, EC 5.1.1.3
  L-glutamate = D-glutamate [RHEA:12813]
  Evidence for the pathway: by sequence model

Pathway: peptidoglycan biosynthesis (cell wall biogenesis) in Bifidobacterium animalis subsp. lactis (strain AD011).
